Natural compounds for non-small cell lung cancer treatment: focus on the EGFR signaling pathway
Natural compounds for non-small cell lung cancer treatment: focus on the EGFR signaling pathway. Baibai Ye, et al. Front Pharmacol. 2026 Mar 27;17(NA). PMC13066233, F2

The composition, activation, and negative regulation of the EGFR signaling pathway

Possible Homo sapiens genes, matched automatically to the figure's text: TGFA, EGF, EGFR, MTOR
